Regulator: VEPH1 (ventricular zone expressed PH domain containing 1)
Species: Homo sapiens
Database: CollecTRI2
Regulator class: other regulator or complex
Content: signed links from curated resources and from text mining of abstracts (ExTRI2); counts in brackets are statements of an increase or a decrease

Activated targets (1):
- YAP1 (Yes1 associated transcriptional regulator): SIGNOR (2 up, 0 down); PMID 23989952

Repressed targets (2):
- LATS1 (large tumor suppressor kinase 1): SIGNOR (0 up, 3 down); PMID 22055343
- LATS2 (large tumor suppressor kinase 2): SIGNOR (0 up, 3 down); PMID 22055343
